EC 3.3.2.2: lysoplasmalogenase (BRENDA)
Reaction: 1-(1-alkenyl)-sn-glycero-3-phosphocholine + H2O = an aldehyde + sn-glycero-3-phosphocholine
Class: Hydrolases > Acting on ether bonds > Ether hydrolases
Synonyms: 1-(1-alkenyl)-sn-glycero-3-phosphocholine aldehydohydrolase, alkenylglycerophosphocholine hydrolase, hydrolase, alkenylglycerophosphocholine, hydrolase, alkenylglycerophosphoethanolamine, lysoplasmalogenase, Tmem86b, YhhN
KEGG pathways: Ether lipid metabolism
MetaCyc pathways: plasmalogen degradation

Protein:
- Rattus norvegicus, Cavia porcellus [Hirashima 1989a, Arthur 1986, Warner 1961, Jurkowitz 1999, Jurkowitz-Alexander 1989, Hirashima 1989b, Hirashima 1989c, Gunawan 1981, Gunawan 1982, Wu 2011]
- lpg1991 (Q5ZU17); Legionella pneumophila, Legionella pneumophila ATCC 33152D-5 Philadelphia-1 [Jurkowitz 2015]
- Rv1401 (P9WG51); Mycobacterium tuberculosis, Mycobacterium tuberculosis H37Rv [Jurkowitz 2022]

Natural substrates and products:
- 1-(1-alkenyl)-sn-glycero-3-phosphocholine + H2O -> aldehyde + sn-glycero-3-phosphocholine; Rattus norvegicus, Cavia porcellus [Hirashima 1989a, Arthur 1986, Warner 1961, Jurkowitz 1999, Jurkowitz-Alexander 1989, Hirashima 1989b, Hirashima 1989c]
- 1-(1-alkenyl)-sn-glycero-3-phosphoethanolamine + H2O -> aldehyde + sn-glycero-3-phosphoethanolamine; Rattus norvegicus [Jurkowitz 1999, Jurkowitz-Alexander 1989, Hirashima 1989c, Gunawan 1981, Gunawan 1982]
- choline lysoplasmalogen + H2O -> ? + glycerophospho-choline; Legionella pneumophila, Legionella pneumophila ATCC 33152D-5 Philadelphia-1 [Jurkowitz 2015]
- ethanolamine lysoplasmalogen + H2O -> ? + glycerophospho-ethanolamine (the enzyme catalyzes hydrolysis of the vinyl ether linkage at sn-1, is highly specific for the sn-2-deacylated (lyso) form of plasmalogen, and has no activity on the diradyl plasmalogens); Legionella pneumophila, Legionella pneumophila ATCC 33152D-5 Philadelphia-1 [Jurkowitz 2015]

Substrates and products:
- enzyme specifically hydrolyzes the vinyl ether bonds of ethanolamine lysoplasmalogen and choline lysoplasmalogen and has no activity toward the ester linkage of lysophosphatidylcholie or lysophosphatidylethanolamine; Mycobacterium tuberculosis, Mycobacterium tuberculosis H37Rv [Jurkowitz 2022]
- no substrate: 1-alkenyl-2-acyl-sn-glycero-3-phosphocholine or 1-alkenyl-2-acyl-sn-glycero-3-phosphoethanolamine, 1-acyl-sn-glycero-3-phosphocholine or 1-acyl-sn-glycero-3-phosphoethanolamine, and lysophosphatidic acid; Rattus norvegicus [Wu 2011]
- no substrates are 1-(1-alkenyl)-2-acyl-sn-glycero-3-phosphocholine or 1-(1-alkenyl)-2-acyl-sn-glycero-3-phosphoethanolamine; Rattus norvegicus [Warner 1961]
- the enzyme has no activity on diradyl plasmalogen, 1-alkenyl-glycerol, and monoacylglycerophospho-ethanolamine, ethanolamine plasmalogen, choline plasmalogen, monoacylglycerophospho-choline, lysophosphatidic acid, or monoacylglycerophospho-choline; Legionella pneumophila, Legionella pneumophila ATCC 33152D-5 Philadelphia-1 [Jurkowitz 2015]
- choline lysoplasmalogen + H2O -> ? + glycerophospho-choline; Mycobacterium tuberculosis, Mycobacterium tuberculosis H37Rv [Jurkowitz 2022]
- ethanolamine lysoplasmalogen + H2O -> ? + glycerophospho-ethanolamine; Mycobacterium tuberculosis, Mycobacterium tuberculosis H37Rv [Jurkowitz 2022]
- lysoplasmenylcholine + H2O -> an aldehyde + sn-glycero-3-phosphocholine; Rattus norvegicus [Wu 2011]
- lysoplasmenylethanolamine + H2O -> aldehyde + sn-glycero-3-phosphoethanolamine; Rattus norvegicus [Wu 2011]

Metals and ions:
- Ca2+, Mg2+ or Mn2+ do not affect the activity; Rattus norvegicus [Jurkowitz-Alexander 1989]
- not activated by Mg2+ or Ca2+; Rattus norvegicus [Gunawan 1981]
- Ca2+ (enhancement of activity, no absolute requirement); Cavia porcellus [Arthur 1986]
- Mg2+ (75% residual activity at 10 mM); Legionella pneumophila [Jurkowitz 2015]
- Mg2+ (enhancement of activity, no absolute requirement); Cavia porcellus [Arthur 1986]

Inhibitors (-):
- not inhibited by EDTA, lysophosphatidic acid, sodium fluoride, phosphatidic acid, monoacylglycerophospho-choline, monoacylglycerophospho-ethanolamine, and phenylmethylsulfonyl fluoride; Legionella pneumophila [Jurkowitz 2015]
- not inhibitory at 5 mM: Ca2+, Mg2+, Mn2+, EDTA, NaF or PMSF, phosphatidic acid, sphingosine 1-phosphate, monoacylglycerophosphocholine, and monoacylglycerophosphoethanolamine; Rattus norvegicus [Wu 2011]
- Ca2+; Rattus norvegicus [Gunawan 1981, Gunawan 1982]
- deoxycholate; Rattus norvegicus [Gunawan 1981]
- deoxycholate (3.2 mM, 50% inhibition); Rattus norvegicus [Jurkowitz 1999, Jurkowitz-Alexander 1989]
- iodoacetate (12 mM, 17% inhibition); Rattus norvegicus [Jurkowitz 1999]
- lysophosphatidic acid (competitive); Rattus norvegicus [Wu 2011]
- Mg2+; Rattus norvegicus [Gunawan 1981]
- octyl glucoside (10 mM, 50% inhibition); Rattus norvegicus [Jurkowitz 1999]
- octyl glucoside (17 mM, 50% inhibition); Rattus norvegicus [Jurkowitz-Alexander 1989]
- p-chloromercuribenzoate; Rattus norvegicus [Jurkowitz-Alexander 1989]
- p-hydroxymercuribenzoate; Rattus norvegicus [Gunawan 1981]
- Phenylmethylsulfonylfluoride (6 mM 29% inhibition; 6 mM, 29% inhibition); Rattus norvegicus [Jurkowitz 1999]
- Triton X-100; Rattus norvegicus [Gunawan 1982]
- Triton X-100 (0.09 mM, 50% inhibition); Rattus norvegicus [Jurkowitz 1999, Jurkowitz-Alexander 1989]

Ki:
- 0.09 mM for Triton X-100; Rattus norvegicus [Jurkowitz 1999]
- 10 mM for octyl glucoside; Rattus norvegicus [Jurkowitz 1999]
- 17 mM for octyl glucoside; Rattus norvegicus [Jurkowitz-Alexander 1989]

KM:
- 0.045 mM for choline lysoplasmalogen (at pH 7.1, temperature not specified in the publication); Legionella pneumophila [Jurkowitz 2015]
- 0.045 mM for ethanolamine lysoplasmalogen (at pH 7.1, temperature not specified in the publication); Legionella pneumophila [Jurkowitz 2015]
- 0.045 mM for lysoplasmenylcholine (pH 7.1, temperature not specified in the publication. Coupled enzyme assay, the aldehyde that is produced by hydrolysis of lysoplasmalogen is reduced to an alcohol in a second enzymic reaction. In the second reaction, NADH is oxidized in a 1:1 stoichiometry between the mol of aldehyde produced and mol of NADH oxidized); Rattus norvegicus [Wu 2011]
- 0.053 mM for lysoplasmenylethanolamine (pH 7.1, temperature not specified in the publication. Coupled enzyme assay, the aldehyde that is produced by hydrolysis of lysoplasmalogen is reduced to an alcohol in a second enzymic reaction. In the second reaction, NADH is oxidized in a 1:1 stoichiometry between the mol of aldehyde produced and mol of NADH oxidized); Rattus norvegicus [Wu 2011]
- 0.0769 mM for choline lysoplasmalogen (pH 7.0, 37°C); Mycobacterium tuberculosis [Jurkowitz 2022]
- 0.0894 mM for ethanolamine lysoplasmalogen (pH 7.0, 37°C); Mycobacterium tuberculosis [Jurkowitz 2022]
- 0.166 mM for 1-(1-alkenyl)-sn-glycero-3-phosphoethanolamine; Rattus norvegicus [Gunawan 1981]
- 1.7 mM for 1-(1-alkenyl)-sn-glycero-3-phosphocholine; Rattus norvegicus [Warner 1961]

kcat:
- 10.3 s-1 for lysoplasmenylcholine (pH 7.1, temperature not specified in the publication. Coupled enzyme assay, the aldehyde that is produced by hydrolysis of lysoplasmalogen is reduced to an alcohol in a second enzymic reaction. In the second reaction, NADH is oxidized in a 1:1 stoichiometry between the mol of aldehyde produced and mol of NADH oxidized); Rattus norvegicus [Wu 2011]
- 10.3 s-1 for lysoplasmenylethanolamine (pH 7.1, temperature not specified in the publication. Coupled enzyme assay, the aldehyde that is produced by hydrolysis of lysoplasmalogen is reduced to an alcohol in a second enzymic reaction. In the second reaction, NADH is oxidized in a 1:1 stoichiometry between the mol of aldehyde produced and mol of NADH oxidized); Rattus norvegicus [Wu 2011]

Specific activity:
- 0.055 µmol/min/mg (cell lysate, at pH 7.1, temperature not specified in the publication); Legionella pneumophila [Jurkowitz 2015]
- 0.057 µmol/min/mg; Rattus norvegicus [Jurkowitz 1999]
- 0.07 µmol/min/mg; Rattus norvegicus [Jurkowitz 1999]
- 0.121 µmol/min/mg; Rattus norvegicus [Hirashima 1989b]
- 15.76 µmol/min/mg (pH 7.1, temperature not specified in the publication. Coupled enzyme assay, the aldehyde that is produced by hydrolysis of lysoplasmalogen is reduced to an alcohol in a second enzymic reaction. In the second reaction, NADH is oxidized in a 1:1 stoichiometry between the mol of aldehyde produced and mol of NADH oxidized); Rattus norvegicus [Wu 2011]
- 8.443 µmol/min/mg (after 153.5fold purification, at pH 7.1, temperature not specified in the publication); Legionella pneumophila [Jurkowitz 2015]

Function:
- physiological function (overexpression in HEK 293T cells leads to decreased levels of plasmalogens); Rattus norvegicus [Wu 2011]
- physiological function (overexpression of YhhN in Mycobacterium smegmatis cells protexts spheroplast from membrane disruption/lysis by choline lysoplasmalogen. Overexpression of full-length YhhN in Mycobacterium smegmatis increases its survival within human macrophages by 2.6fold); Mycobacterium tuberculosis [Jurkowitz 2022]
- physiological function (the enzyme protects the bacterium from lysis by lysoplasmalogen derived from plasmalogens of the host); Legionella pneumophila [Jurkowitz 2015]

Localisation:
- not in cytosol; Cavia porcellus [Arthur 1986]
- microsome; Cavia porcellus, Rattus norvegicus [Arthur 1986, Jurkowitz-Alexander 1989, Hirashima 1989c, Gunawan 1981, Wu 2011]
- microsome (87% of the activity); Rattus norvegicus [Jurkowitz 1999]
- mitochondrion; Cavia porcellus, Rattus norvegicus [Arthur 1986, Jurkowitz 1999]
- mitochondrion (14% of the activity); Rattus norvegicus [Warner 1961, Jurkowitz 1999]

Source tissue:
- brain; Rattus norvegicus [Gunawan 1982]
- heart; Cavia porcellus [Arthur 1986]
- liver; Rattus norvegicus [Hirashima 1989a, Warner 1961, Jurkowitz-Alexander 1989, Hirashima 1989b, Hirashima 1989c, Gunawan 1981]
- liver (highest expression); Rattus norvegicus [Wu 2011]
- small intestine (epithelium); Rattus norvegicus [Jurkowitz 1999]

Subunits:
- enzyme is identical to protein Tmem86b, a hydrophobic transmembrane protein of the YhhN family; Rattus norvegicus [Wu 2011]
- x * 18000, SDS-PAGE; Legionella pneumophila [Jurkowitz 2015]
- x * 19000, SDS-PAGE; Rattus norvegicus [Wu 2011]
- x * 23000 and x * 38000, SDS-PAGE of recombinant protein, x * 27373, calculated from sequence; Mycobacterium tuberculosis [Jurkowitz 2022]

Molecular weight:
- 18000 Da (x * 18000, SDS-PAGE); Legionella pneumophila [Jurkowitz 2015]
- 19000 Da (x * 19000, SDS-PAGE); Rattus norvegicus [Wu 2011]

pH optimum:
- 6.5-7; Legionella pneumophila [Jurkowitz 2015]
- 6.6-7.1; Rattus norvegicus [Jurkowitz-Alexander 1989]
- 6.6-7.1 (substrate 1-(1-alkenyl)-sn-glycero-3-phosphocholine); Rattus norvegicus [Jurkowitz-Alexander 1989]
- 6.6-7.2; Mycobacterium tuberculosis [Jurkowitz 2022]
- 6.8-7.4; Rattus norvegicus [Jurkowitz 1999]
- 6.8-7.4 (substrate 1-(1-alkenyl)-sn-glycero-3-phosphocholine); Rattus norvegicus [Jurkowitz 1999]
- 7; Rattus norvegicus [Wu 2011]
- 7.1; Rattus norvegicus [Gunawan 1981]
- 7.1-7.3; Rattus norvegicus [Gunawan 1982]
- 7.2 (substrate 1-(1-alkenyl)-sn-glycero-3-phosphocholine); Rattus norvegicus [Warner 1961]
- 8.5 (substrate 1-(1-alkenyl)-sn-glycero-3-phosphocholine); Cavia porcellus [Arthur 1986]

pH range:
- 5.5-8 (at least 50% of maximum activity within); Rattus norvegicus [Wu 2011]

Temperature optimum:
- 37 °C; Cavia porcellus [Arthur 1986]

Temperature range:
- 25-37 °C (3fold rise in activity from 25°C to 37°C); Cavia porcellus [Arthur 1986]

Thermal stability:
- 100 °C (5 min, complete loss of activity); Mycobacterium tuberculosis [Jurkowitz 2022]
- 41 °C (inactivation above); Rattus norvegicus [Jurkowitz-Alexander 1989]
- 95 °C (heating the enzyme to 95°C for 3 min results in complete loss of activity); Legionella pneumophila [Jurkowitz 2015]

Stability:
- both un-tagged YhhN protein and the YhhN-GFP fusion require the continuous presence of 0.1% DDM (w/v) or 2-4 mM diradylglycerophospholipid for maintenance of activity at 4°C. For storage at -20°C, the presence of 50% (v/v) glycerol or 2-4 mM diradylglycerophospholipid is also required; Legionella pneumophila [Jurkowitz 2015]

Storage:
- -20°C, 50% glycerol, stable for more than 12 months; Rattus norvegicus [Jurkowitz 1999]
- -20°C, complete loss of activity; Mycobacterium tuberculosis [Jurkowitz 2022]
- -20°C, stable in microsomes for several months, purified enzyme unstable; Rattus norvegicus [Jurkowitz-Alexander 1989]

Cloning:
- expressed in Escherichia coli C43(DE3) cells as C-terminal-GFP-His8-fusion; Legionella pneumophila [Jurkowitz 2015]
- expression in Mycobacterium smegmatis; Mycobacterium tuberculosis [Jurkowitz 2022]
- functional expression both in Escherichia coli and HEK 293T cell; Rattus norvegicus [Wu 2011]

Purification:
- native enzyme; Rattus norvegicus [Wu 2011]
- Ni-NTA column chromatography; Legionella pneumophila [Jurkowitz 2015]

Application:
- analysis (use in an assay system for phospholipase A2); Rattus norvegicus [Hirashima 1989a]

Names used:
- lysoplasmalogenase; Legionella pneumophila [Jurkowitz 2015]
- Rv1401; Mycobacterium tuberculosis [Jurkowitz 2022]
- Tmem86b; Rattus norvegicus [Wu 2011]
- YhhN; Legionella pneumophila [Jurkowitz 2015]

References:
[Hirashima 1989a] Hirashima, Y.; Jurkowitz-Alexander, M.S.; Farooqui, A.A.; Horrocks, L.A. Continuous spectrophotometric assay of phospholipase A2 activity hydrolyzing plasmalogens using coupling enzymes (1989), Anal. Biochem., 176, 180-184.
[Arthur 1986] Arthur, G.; Page, L.; Mock, T.; Choy, P.C. The catabolism of plasmenylcholine in the guinea pig heart (1986), Biochem. J., 236, 475-480.
[Warner 1961] Warner, H.R.; Lands, W.E.M. The metabolism of plasmalogen: enzymatic hydrolysis of the vinyl ether (1961), J. Biol. Chem., 236, 2404-2409.
[Jurkowitz 1999] Jurkowitz, M.S.; Horrocks, L.A.; Litsky, M.L. dentification and characterization of alkenyl hydrolase (lysoplasmalogenase) in microsomes and identification of a plasmalogen-active phospholipase A2 in cytosol of small intestinal epithelium (1999), Biochim. Biophys. Acta, 1437, 142-156.
[Jurkowitz-Alexander 1989] Jurkowitz-Alexander, M.; Ebata, H.; Mills, J.S.; Murphy, E.J.; Horrocks, L.A. Solubilization, purification and characterization of lysoplasmalogen alkenylhydrolase (lysoplasmalogenase) from rat liver microsomes (1989), Biochim. Biophys. Acta, 1002, 203-212.
[Hirashima 1989b] Hirashima, Y.; Farooqui, A.A.; Horrocks, L.A. Fluorimetric coupled enzyme assay for lysoplasmalogenase activity in liver (1989), Biochem. J., 260, 605-608.
[Hirashima 1989c] Hirashima, Y.; Farooqui, A.A.; Horrocks, L.A. Assay procedures and properties of plasmalogenase, lysoplasmalogenase and plasmalogen specific phospholipase A2 (1989), Front. Chem., 1, 91-102.
[Gunawan 1981] Gunawan, J.; Debuch, H. Liberation of free aldehyde from 1-(1-alkenyl)-sn-glycero-3-phosphoethanolamine (lysoplasmalogen) by rat liver microsomes (1981), Hoppe-Seyler's Z. Physiol. Chem., 362, 445-452.
[Gunawan 1982] Gunawan, J.; Debuch, H. Lysoplasmalogenase - a microsomal enzyme from rat brain (1982), J. Neurochem., 39, 693-699.
[Wu 2011] Wu, L.C.; Pfeiffer, D.R.; Calhoon, E.A.; Madiai, F.; Marcucci, G.; Liu, S.; Jurkowitz, M.S. Purification, identification, and cloning of lysoplasmalogenase, the enzyme that catalyzes hydrolysis of the vinyl ether bond of lysoplasmalogen (2011), J. Biol. Chem., 286, 24916-24930.
[Jurkowitz 2015] Jurkowitz, M.S.; Patel, A.; Wu, L.C.; Krautwater, A.; Pfeiffer, D.R.; Bell, C.E. The YhhN protein of Legionella pneumophila is a lysoplasmalogenase (2015), Biochim. Biophys. Acta, 1848, 742-751.
[Jurkowitz 2022] Jurkowitz, M.S.; Azad, A.K.; Monsma, P.C.; Keiser, T.L.; Kanyo, J.; Lam, T.T.; Bell, C.E.; Schlesinger, L.S. Mycobacterium tuberculosis encodes a YhhN family membrane protein with lysoplasmalogenase activity that protects against toxic host lysolipids (2022), J. Biol. Chem., 298, 101849.